Creatinine
Oreochromis niloticus, Comparative Toxicogenomics Database, MeSH D003404

Effects on cell and tissue processes:
- [Menthol results in decreased creatinine metabolic process] which results in decreased abundance of Creatinine, in Serum (PMID 32371257)
